SynGO synapse annotation of Lzts1
Organism: Rattus norvegicus
Type: Gene Ontology causal activity model
Rationale: Fig.1: "Subcellular distribution, predicted amino-acid sequence and N-terminal myristoylation of PSD-Zip70" - "Western blotting of the cerebral subcellular fractions showed that mAb204H specifically recognized a closely related 70 kDa doublet that is concentrated in the PSD-I fraction. A small amount of these 70 kDa proteins was detected in the S2 fraction, which contains the light membrane and the cytosol ( Fig. 1A). mAb204H preabsorbed with GST-Zip70WT (the control) did not detect any proteins in the PSD-I fraction." Fig.4: "Synaptic localization of PSD-Zip70" - "In addition to the patchy fluorescence in the dendrites, intense immunofluorescent clusters of PSD-Zip70 were distributed along the dendrites ( Fig. 4C1,D1 and E1). To further characterize the localization of PSD-Zip70, double staining was performed using pAbZip70 and antibodies against pre- and postsynaptic markers or phalloidin for F-actin. Clusters of PSD-Zip70 were colocalized with PSD-95 clusters ( Fig. 4C1-C3 and C1'-C3') and with many F-actin clusters ( Fig. 4D1-D3 and D1'-D3'). High-resolution images showed that the areas of PSD-Zip70 cluster within the dendritic spines were much wider than those of PSD-95 clusters ( Fig. 4C1'-C3') and that the PSD-Zip70 clusters also partially overlapped with synaptotagmin clusters ( Fig. 4E1-E3 and E1'-E3'), suggesting the synaptic localization of PSD-Zip70." - "Immunogold labeling for PSD-Zip70 was predominantly observed in axospinous and axodendritic asymmetric synapses of pyramidal neurons in the hippocampal CA2 region and cerebral cortex. Most of the immunogold label appeared over the perisynaptic regions of the PSD and the postsynaptic membrane in excitatory asymmetric synapses of pyramidal neurons in the hippocampus and cerebral cortex ( Fig. 4F-I), indicating the postsynaptic localization of PSD-Zip70." Fig.6: "The PSD and raft localization of PSD-Zip70 in the synaptosome fraction" - "As shown in Fig. 6A, PSD-Zip70 and PSD-95 were recovered in both the detergent-insoluble low-density fraction (the raft fraction, fractions 2-4) and the pellet fraction, which probably included the PSD" Note: - "Because PSD-Zip70 is myristoylated on its N-terminus ( Fig. 1D) and also contains the distant polybasic cluster ( Fig. 1B), we examined whether PSD-Zip70's localization to the microvilli may be mediated through N-terminal myristoylation and/or the polybasic cluster. PSD-Zip70N/G2A exclusively accumulated in the nucleus and the perinuclear region ( Fig. 7C1-C3). By contrast, PSD-Zip70C was diffusely distributed throughout the cytoplasm but was not localized to the microvilli and the plasma membrane."..."These results indicate that both N-terminal myristoylation and the polybasic cluster are required for the targeting of PSD-Zip70 to the microvilli and the plasma membrane in epithelial cells.". Experimental description: - "The subcellular fractions were prepared from the cerebrum of 7-week-old rats by a previously described method ( Wu et al., 1986). " - "Hippocampal neurons were prepared from rat embryonic brains at embryonic day 18 (E18)" - "To prepare the sections, rat brains (7-week-old) were fixed by perfusion with 4% paraformaldehyde in 0.1 M phosphate "
Gene products: Lzts1

Annotated activities:
1. activity of Lzts1 [PMID 12415013]
   occurs in: postsynaptic density membrane (part of glutamatergic synapse (part of neocortex)) [PMID 12415013]
2. activity of Lzts1 [PMID 12415013]
   occurs in: postsynaptic density membrane (part of glutamatergic synapse (part of hippocampal formation)) [PMID 12415013]